# Isoaspartyl peptidase (iaaA, b0828, UniProt P37595); also called Beta-aspartyl-peptidase, EcAIII, Isoaspartyl dipeptidase, Isoaspartyl peptidase subunit alpha, Isoaspartyl peptidase subunit beta

Organism: Escherichia coli K-12 MG1655
EC: 3.4.19.5
Location: Cytoplasmic
General function: Involved in hydrolase activity
Specific function: May be involved in glutathione, and possibly other peptide, transport, although these results could also be due to polar effects of disruption

## Reactions
L-Asparagine + Water => L-Aspartic acid + Ammonium

## Metabolites
Ammonium; L-Asparagine; L-Aspartic acid; Water

## Gene Ontology
Function: catalytic activity; hydrolase activity

## References
PMID 9278503, PMID 11053866, PMID 15265041, PMID 7984428, PMID 16738553, PMID 11988085, PMID 18323626, PMID 15946951, PMID 3045084, PMID 8905232, PMID 12007658, PMID 15159592